EC 1.2.1.72: erythrose-4-phosphate dehydrogenase (BRENDA)
Synonyms: E4P dehydrogenase, E4PD, E4PDH, epd, Epd dehydrogenase, erythrose 4-phosphate dehydrogenase, gap2, GapB, gapB-encoded dehydrogenase, GapB-encoded protein
BRENDA pathways: vitamin B6 metabolism
KEGG pathways: Vitamin B6 metabolism
MetaCyc pathways: pyridoxal 5'-phosphate biosynthesis I

Zhao, G.; Pease, A.J.; Bharani, N.; Winkler, M.E. Biochemical characterization of gapB-encoded erythrose 4-phosphate dehydrogenase of Escherichia coli K-12 and its possible role in pyridoxal 5'-phosphate biosynthesis (1995), J. Bacteriol., 177, 2804-2812.
Organisms: Escherichia coli
Natural substrates and products: D-erythrose 4-phosphate + NAD+ -> 4-phosphoerythronate + NADH (the enzyme possible plays a role in the de novo biosynthesis of pyridoxal 5'-phosphate)
Substrates and products: D-erythrose 4-phosphate + 3-acetylpyridine adenine dinucleotide -> 4-phosphoerythronate + ?; D-erythrose 4-phosphate + NAD+ -> 4-phosphoerythronate + NADH
Cofactors: 3-acetylpyridine adenine dinucleotide (less efficient than NAD+); NAD+
Activators (+): the enzyme requires the presence of a reducing agent, such as DTT or 2-mercaptoethanol, to maintain activity
KM: 0.074 mM for NAD+; 0.96 mM for D-erythrose 4-phosphate
kcat: 169 s-1 for NAD+; 200 s-1 for D-erythrose 4-phosphate
Subunits: tetramer (4 * 37200, SDS-PAGE)
Molecular weight: 37200 Da (4 * 37200, SDS-PAGE); 132000 Da (gel filtration)
pH optimum: 7-10 (the pH profile rises steeply between pH 7 and 9 and then drops slightly at pH 10)
Temperature optimum: 50 °C (at pH 8.6)
Thermal stability: 50 °C (stable below)
Storage: 4°C, stable for weeks with negligible loss of activity
Names used: E4PDH; epd; gap2 (renamed as epd); GapB (renamed as epd); gapB-encoded dehydrogenase (renamed as epd)

Carroll, P.A.; Zhao, G.; Boyko, S.A.; Winkler, M.E.; Calderwood, S.B. Identification, sequencing, and enzymatic activity of the erythrose-4-phosphate dehydrogenase gene of Vibrio cholerae (1997), J. Bacteriol., 179, 293-296.
Organisms: Vibrio cholerae serotype O1
Natural substrates and products: expression of epd in Vibrio cholera is not regulated by iron, nor is it required for virulence in an infant model

Seta, F.D.; Boschi-Muller, S.; Vignais, M.L.; Branlant, G. Characterization of Escherichia coli strains with gapA and gapB genes deleted (1997), J. Bacteriol., 179, 5218-5221.
Organisms: Escherichia coli
Natural substrates and products: gapB is dispensable for glycolysis and pyridoxal biosynthesis pathway
Names used: GapB

Yang, Y.; Zhao, G.; Man, T.K.; Winkler, M.E. Involvement of the gapA- and epd (gapB)-encoded dehydrogenases in pyridoxal 5'-phosphate coenzyme biosynthesis in Escherichia coli K-12 (1998), J. Bacteriol., 180, 4294-4299.
Organisms: Escherichia coli
Natural substrates and products: enzyme is involved in pyridoxal 5'-phosphate coenzyme biosynthesis in Escherichia coli K-12
Names used: Epd dehydrogenase

Boschi-Muller, S.; Azza, S.; Pollastro, D.; Corbier, C.; Branlant, G. Comparative enzymatic properties of GapB-encoded erythrose-4-phosphate dehydrogenase of Escherichia coli and phosphorylating glyceraldehyde-3-phosphate dehydrogenase (1997), J. Biol. Chem., 272, 15106-15112.
Organisms: Escherichia coli
Protein: recombinant
Substrates and products: D-erythrose 4-phosphate + NAD+ -> 4-phosphoerythronate + NADH (the chemical mechanism of erythrose 4-phosphate oxidation by gap-encoded protein proceeds through a two-step mechanism involving covalent intermediates with Cys149, with rates associated to the acylation and deacylation process of 280 per s and 20 per s, respectively. No isotopic solvent effect is observed, suggesting that the rate-limiting step is not hydrolysis); the enzyme also shows low phosphorylating glyceraldehyde-3-phosphate dehydrogenase activity
KM: 0.24 mM for D-erythrose 4-phosphate (25°C, mutant enzyme H176N); 0.5 mM for NAD+ (25°C, mutant enzyme H176N); 0.51 mM for D-erythrose 4-phosphate (25°C, wild-type enzyme); 0.7 mM for D-erythrose 4-phosphate (25°C, mutant enzyme C311Y); 0.7 mM for D-erythrose 4-phosphate (25°C, mutant enzyme M179T); 0.8 mM for NAD+ (25°C, wild-type enzyme); 0.8 mM for D-erythrose 4-phosphate (25°C, mutant enzyme C311A); 1.9 mM for D-erythrose 4-phosphate (25°C, mutant enzyme E32D); 2.3 mM for NAD+ (25°C, mutant enzyme E32D); 3.5 mM for NAD+ (25°C, mutant enzyme M179T); 4 mM for NAD+ (25°C, mutant enzyme C311A); 5 mM for NAD+ (25°C, mutant enzyme C311Y)
kcat: 0.21 s-1 for NAD+ (25°C, mutant enzyme H176N); 0.21 s-1 for D-erythrose 4-phosphate (25°C, mutant enzyme H176N); 0.6 s-1 for NAD+ (25°C, mutant enzyme C311Y); 0.6 s-1 for D-erythrose 4-phosphate (25°C, mutant enzyme C311Y); 3.5 s-1 for NAD+ (25°C, mutant enzyme C311A); 3.5 s-1 for D-erythrose 4-phosphate (25°C, mutant enzyme C311A); 4 s-1 for NAD+ (25°C, mutant enzyme M179T); 4 s-1 for D-erythrose 4-phosphate (25°C, mutant enzyme M179T); 7.4 s-1 for NAD+ (25°C, mutant enzyme E32D); 7.4 s-1 for D-erythrose 4-phosphate (25°C, mutant enzyme E32D); 20 s-1 for NAD+ (25°C, wild-type enzyme); 20 s-1 for D-erythrose 4-phosphate (25°C, wild-type enzyme)
Specific activity: 14.7 µmol/min/mg
Variants: C149A (no significant phosphorylating glyceraldehyde-3-phosphate dehydrogenase activity); C149G (no significant phosphorylating glyceraldehyde-3-phosphate dehydrogenase activity); C149V (no significant phosphorylating glyceraldehyde-3-phosphate dehydrogenase activity); C311A (mutation does not drastically change the phosphorylating glyceraldehyde-3-phosphate dehydrogenase activity. 5.7fold decrease in turnover number for the activity with D-erythrose 4-phosphate and NAD+); C311Y (mutation does not drastically change the phosphorylating glyceraldehyde-3-phosphate dehydrogenase activity. 33.3fold decrease in turnover number for the activity with D-erythrose 4-phosphate and NAD+); E32D (mutation does not drastically change the phosphorylating glyceraldehyde-3-phosphate dehydrogenase activity. 2.7fold decrease in turnover number for the activity with D-erythrose 4-phosphate and NAD+); H176N (turnover number of phosphorylating glyceraldehyde-3-phosphate dehydrogenase activity is decreased by the factor 40. 95.2fold decrease in turnover number for the activity with D-erythrose 4-phosphate and NAD+); M179T (mutation does not drastically change the phosphorylating glyceraldehyde-3-phosphate dehydrogenase activity. 5fold decrease in turnover number for the activity with D-erythrose 4-phosphate and NAD+)
Subunits: x * 37170, mass spectrometry
Molecular weight: 37170 Da (x * 37170, mass spectrometry)
Purification: recombinant
Names used: GapB-encoded protein

Bardey, V.; Vallet, C.; Robas, N.; Charpentier, B.; Thouvenot, B.; Mougin, A.; Hajnsdorf, E.; Regnier, P.; Springer, M.; Branlant, C. Characterization of the molecular mechanisms involved in the differential production of erythrose-4-phosphate dehydrogenase, 3-phosphoglycerate kinase and class II fructose-1,6-bisphosphate aldolase in Escherichia coli (2005), Mol. Microbiol., 57, 1265-1287.
Organisms: Escherichia coli
Natural substrates and products: epd expression is very low in Escherichia coli. In presence of glucose, the 3 epd, pgk and fba ORFs are efficiently cotranscribed from promoter epd P0. Translational limitation of the epd expression in Escherichia coli
Names used: E4P dehydrogenase; E4PDH; Epd dehydrogenase; erythrose 4-phosphate dehydrogenase; GapB

Naula, C.; Alibu, V.P.; Brock, J.M.; Veitch, N.J.; Burchmore, R.J.; Barrett, M.P. A new erythrose 4-phosphate dehydrogenase coupled assay for transketolase (2008), J. Biochem. Biophys. Methods, 70, 1185-1187.
Organisms: Escherichia coli
Protein: epd (P0A9B6)
Substrates and products: D-erythrose 4-phosphate + NAD+ -> 4-phosphoerythronate + NADH (production of E4P can be coupled to the NADH generating E4PD activity which enables measurement of the transketolase reaction involving F6P as donor substrate); D-ribose 5-phosphate + NAD+ -> ? + NADH (D-Ribose 5-phosphate can be used as ketol acceptor substrate in the reaction although D-ribose 5-phosphate is also a substrate for the coupling enzyme); fructose 6-phosphate, glycerol 6-phosphate and glyceraldehyde 3-phosphate can not be used as substrate by E4PD when added up to 50 mM
Cofactors: NAD+
Application: degradation (coupling of a transketolase reaction (using Leishmania mexicana transketolase) that converts D-fructose 6-phosphate to D-erythrose 4-phosphate, which can then be converted to 4-phosphate D-erythronate using E4PD, whereby D-ribose 5-phosphate and D-glyceraldehyde 3-phosphate can both be used as ketol acceptor substrates in the reaction)
Names used: E4PD